# MC-5127
KEGG compound C11068

Properties:
  Formula: C15H11Cl2NO5
  Exact mass: 355.0014
  Mol weight: 356.1575

Cross-references:
  PubChem: 13250
  ChEBI: 6614
  NIKKAJI: J2.788.496B
